Organism: Homo sapiens
Source: MitoCarta3.0 (Rath et al. 2021, PMID:33174596)

Members (22):
- RPUSD4 (RNA pseudouridine synthase D4): (matrix)
- TRIT1 (tRNA isopentenyltransferase 1): (matrix)
- TRMU (tRNA mitochondrial 2-thiouridylase): (matrix)
- TRNT1 (tRNA nucleotidyl transferase 1): (matrix)
- ALKBH1 (alkB homolog 1, histone H2A dioxygenase): (matrix)
- TRMT10C (tRNA methyltransferase 10C, mitochondrial RNase P subunit): (matrix)
- PUS1 (pseudouridine synthase 1): (matrix)
- TRMT1 (tRNA methyltransferase 1): (matrix)
- THG1L (tRNA-histidine guanylyltransferase 1 like): (matrix)
- NSUN2 (NOP2/Sun RNA methyltransferase 2): (matrix)
- TRMT5 (tRNA methyltransferase 5): (matrix)
- NSUN3 (NOP2/Sun RNA methyltransferase 3): (matrix)
- YRDC (yrdC N6-threonylcarbamoyltransferase domain containing): (matrix)
- CDK5RAP1 (CDK5RAP1 mitochondrial tRNA methylthiotransferase): (matrix)
- OSGEPL1 (O-sialoglycoprotein endopeptidase like 1): (matrix)
- MTO1 (mitochondrial tRNA translation optimization 1): (matrix)
- TRMT61B (tRNA methyltransferase 61B): (matrix)
- GTPBP3 (GTP binding protein 3, mitochondrial): (matrix)
- DUS2 (dihydrouridine synthase 2): (matrix)
- TRMT2B (tRNA methyltransferase 2B): (matrix)
- QTRT1 (queuine tRNA-ribosyltransferase catalytic subunit 1): (matrix)
- HSD17B10 (hydroxysteroid 17-beta dehydrogenase 10): (matrix)

Mitochondrial pathway: mt-tRNA modifications
Parent terms: is a mtRNA metabolism
